Biosynthesis of napyradiomycin A80915C, napyradiomycin 2, napyradiomycin 3, napyradiomycin 4 in Streptomyces aculeolatus

Organism: Streptomyces aculeolatus (NCBI taxon 270689)
Biosynthetic class: PKS, Type III; terpene, Monoterpene (prenyltransferases napT8, napT9; synthases napT1, napT2, napT3, napT4, napT5, napT6, napT7)
Locus: EF397638.1. Evidence linking the locus to the compound: Enzymatic assays; Heterologous expression
Annotation: completeness complete, quality questionable.

Compounds
napyradiomycin A80915C: C26H33Cl3O6, 546.1343 Da; moieties chlorine; SMILES C[C@]1(O)CC[C@H](Cl)C(C)(C)C1C[C@]23C(C4=C(C([C@@]2(Cl)C[C@@H](Cl)C(C)(C)O3)=O)C(O)=C(C)C(O)=C4)=O; bioactivity: antibacterial, cytotoxic
napyradiomycin 2: C26H32Cl2O6, 510.1576 Da; SMILES C[C@]1(O)CC[C@H](Cl)C(C)(C)C1C[C@]23C(C4=C(C(C2=C[C@@H](Cl)C(C)(C)O3)=O)C(O)=C(C)C(O)=C4)=O
napyradiomycin 3: C26H34Cl2O6, 512.1732 Da; SMILES C[C@]1(O)CC[C@H](Cl)C(C)(C)C1C[C@]23C(C4=C(C([C@@]2([H])C[C@@H](Cl)C(C)(C)O3)=O)C(O)=C(C)C(O)=C4)=O
napyradiomycin 4: C26H34Cl2O7, 528.1682 Da; SMILES C[C@]1(O)CC[C@H](Cl)C(C)(C)C1C[C@]23C(C4=C(C([C@@]2(O)C[C@@H](Cl)C(C)(C)O3)=O)C(O)=C(C)C(O)=C4)=O

Genes, in cluster order
napT1 (ABS50443.1; 389 aa, - strand): putative HMG-CoA synthase. predicted role: biosynthetic; domains Chal_sti_synt_N
napT2 (ABS50444.1; 353 aa, - strand): putative HMG-CoA reductase
napT3 (ABS50445.1; 380 aa, - strand): putative type 2 IPP isomerase
napT4 (ABS50446.1; 412 aa, - strand): putative phosphomevalonate kinase
napT5 (ABS50447.1; 378 aa, - strand): putative mevalonate decarboxylase
napT6 (ABS50448.1; 327 aa, - strand): putative mevalonate kinase
napU1 (ABS50449.1; 225 aa, - strand): hypothetical protein
napU2 (ABS50450.1; 264 aa, + strand): hypothetical protein
napB1 (ABS50451.1; 355 aa, + strand): putative THN synthase. predicted role: biosynthetic; domains Chal_sti_synt_N, Chal_sti_synt_C
napB2 (ABS50452.1; 184 aa, + strand): putative monooxygenase
napB4 (ABS50453.1; 529 aa, + strand): putative acyl-CoA synthase. predicted role: biosynthetic, additional; domain order AMP-binding
napT7 (ABS50454.1; 357 aa, + strand): putative polyprenyl synthase. predicted role: biosynthetic; domains NapT7
napR1 (ABS50455.1; 348 aa, + strand): putative regulatory protein. predicted role: regulatory
napR2 (ABS50456.1; 423 aa, + strand): putative sodium transporter. predicted role: transport
napR3 (ABS50457.1; 220 aa, + strand): putative transcription regulator. predicted role: regulatory
napH1 (ABS50458.1; 528 aa, - strand): putative vanadium chloroperoxidase
napU3 (ABS50459.1; 206 aa, + strand): hypothetical protein
napH2 (ABS50460.1; 446 aa, + strand): putative FADH2 dependent halogenase. predicted role: biosynthetic, additional; domains DAO, Trp_halogenase
napT8 (ABS50461.1; 297 aa, - strand): putative prenyltransferase. predicted role: biosynthetic; domains orf2_PTase
napT9 (ABS50462.1; 327 aa, + strand): putative prenyltransferase. predicted role: biosynthetic; domains orf2_PTase
napH3 (ABS50463.1; 441 aa, + strand): putative vanadium chloroperoxidase
napH4 (ABS50464.1; 523 aa, + strand): putative vanadium chloroperoxidase
napB5 (ABS50465.1; 357 aa, + strand): putative methyltransferase. predicted role: biosynthetic, additional
napR4 (ABS50466.1; 463 aa, + strand): putative transporter. predicted role: transport
napR5 (ABS50467.1; 535 aa, + strand): putative efflux protein. predicted role: transport
napR6 (ABS50468.1; 535 aa, + strand): putative efflux protein. predicted role: transport
napR7 (ABS50469.1; 219 aa, + strand): putative transcription regulator. predicted role: regulatory
napR8 (ABS50470.1; 383 aa, - strand): putative regulatory protein. predicted role: regulatory
napU4 (ABS50471.1; 237 aa, - strand): hypothetical protein
ABS50472.1 (445 aa, + strand): putative transposase. predicted role: other
napR9 (ABS50473.1; 401 aa, + strand): putative efflux transporter. predicted role: transport

Assembly line
Module 1 on napB1 (PKS trans at): ketosynthase

References: PMID 17392281, PMID 21384874